Pathway figure: Major signaling pathways associated with ENPP1
Paper: Role of ENPP1 in cancer pathogenesis: Mechanisms and clinical implications (Review). Lujie Zhao, et al. Oncol Lett. 2024 Dec;28(6). PMC11474142, F3
Candidate Homo sapiens genes, from OCR of the figure and alias matching: CGAS, HP, E2F1, BAX, BCL2

Caption: Major signaling pathways associated with ENPP1. (A) ENPP1 and cGAMP-STING pathway. (B) ENPP1-Hp signaling pathway. (C) ENPP1-E2F1 signaling pathway. (D) ENPP1-AMPK-ULK1-cell autophagy signaling pathway. AMP, adenosine monophosphate; AMPK, adenosine 5′-monophosphate-activated protein kinase; ATP, adenosine triphosphate; BAX, Bcl-2-associated X protein; Bcl-2, B-cell lymphoma 2; CD73, 5′-nucleotidase ecto; cGAMP, cyclic GMP-AMP; cGAS, cyclic-GMP-AMP synthase; CTC, circulating tumor cell; ENPP1, ectonucleotide pyrophosphatase/phosphodiesterase 1; E2F1, E2F transcription factor 1; GTP, guanosine triphosphate; Hp, haptoglobin; NET, neutrophil extracellular traps; PMN-MDSC, polymorphonuclear myeloid derived suppressor cells; STING, stimulator of interferon genes; ULK1, unc-51 like autophagy activating kinase 1. This figure was created using Figdraw 2.0 (www.figdraw.com)
